Target: ARCN1
Organism: Homo sapiens
Identifier: P48444
Protein name: Coatomer subunit delta

Regulation collected from pathway and interaction resources:
- AR (Androgen receptor) regulates transcription of ARCN1 [HTRIdb; PMID 20610535]
- hsa-miR-1-3p targets the mRNA of ARCN1 [miRecords; PMID 15685193]
- Binding partners, no direction known: COPA [HINT, HPRD; PMID 35271311, 9751720, 8940050]; COPB1 [HINT, HPRD, HuRI, Lit-BM-17, SPIKE; PMID 10921873, 8858162, 9482852, 9751720, 8940050, 16713569]; COPG1 [HINT, HPRD; PMID 33961781, 35271311, 9751720, 8940050]

Intercellular roles and location: intracellular